Curated chemical-gene interactions, Comparative Toxicogenomics Database (part 3 of 7)
Organism: Homo sapiens

- the compound inhibits the reaction [afimoxifene results in increased expression of FOS protein] (PMID 19935718)
- the compound inhibits the reaction [Atrazine results in increased expression of FOS protein] (PMID 25616260)
- the compound inhibits the reaction [bisphenol A results in increased expression of FOS mRNA] (PMID 20875696)
- the compound inhibits the reaction [bufalin results in increased expression of FOS mRNA] (PMID 10712238)
- the compound inhibits the reaction [Cadmium results in increased phosphorylation of FOS protein] (PMID 26514923)
- the compound inhibits the reaction [Dieldrin results in increased expression of FOS mRNA] (PMID 31068361)
- the compound inhibits the reaction [Dihydrotestosterone results in increased expression of FOS mRNA] (PMID 15466214)
- the compound inhibits the reaction [Estradiol results in increased expression of FOS mRNA] (PMID 15090535, 20875696)
- the compound inhibits the reaction [Estradiol results in increased expression of FOS protein] (PMID 25616260)
- the compound inhibits the reaction [Genistein results in increased expression of FOS mRNA] (PMID 15090535)
- the compound inhibits the reaction [IL1B protein results in increased expression of FOS mRNA] (PMID 18982426)
- the compound inhibits the reaction [IL1B protein results in increased phosphorylation of FOS protein] (PMID 27393034)
- the compound inhibits the reaction [Quercetin results in increased expression of FOS mRNA] (PMID 15090535)
- the compound inhibits the reaction [Resveratrol results in increased expression of FOS mRNA] (PMID 11889192)
- the compound inhibits the reaction [Tetrachlorodibenzodioxin results in increased phosphorylation of FOS protein] (PMID 24469321)
- the compound inhibits the reaction [Tetradecanoylphorbol Acetate results in increased expression of FOS protein] (PMID 25656647)
- the compound inhibits the reaction [TGFA protein results in increased expression of FOS protein] (PMID 19749156)
- the compound inhibits the reaction [TNF protein results in increased expression of FOS mRNA] (PMID 15322261)
- the compound inhibits the reaction [[Cadmium Chloride results in increased abundance of Cadmium] which results in increased phosphorylation of FOXM1 protein] (PMID 33818655)
- the compound results in decreased phosphorylation of and results in increased localization of FOXO3 protein (PMID 20012470)
- Resveratrol promotes the reaction [the compound results in decreased phosphorylation of and results in increased localization of FOXO3 protein] (PMID 20012470)
- Troglitazone promotes the reaction [the compound results in increased expression of GADD45A mRNA] (PMID 15064713)
- the compound inhibits the reaction [lead acetate results in increased expression of GAST mRNA] (PMID 23765435)
- the compound inhibits the reaction [[3-methylquercetin results in increased activity of NFE2L2 protein] which results in increased expression of GCLC protein] (PMID 24211276)
- the compound inhibits the reaction [cinnamaldehyde results in increased expression of GCLC protein] (PMID 21469739)
- the compound inhibits the reaction [Indomethacin results in increased expression of GCLC mRNA] (PMID 11909699)
- the compound inhibits the reaction [Plant Extracts results in increased expression of GCLC protein] (PMID 30626086)
- the compound inhibits the reaction [Resveratrol results in increased expression of GCLC mRNA] (PMID 11909699)
- the compound inhibits the reaction [sodium arsenite results in increased expression of GCLC protein] (PMID 25201354)
- the compound inhibits the reaction [rottlerin results in increased expression of GDF15 protein] (PMID 22410117)
- the compound inhibits the reaction [Troglitazone results in increased expression of GDF15 protein] (PMID 14662774)
- the compound inhibits the reaction [Phytic Acid inhibits the reaction [Glucose results in increased expression of GLB1 protein]] (PMID 38000455)
- the compound inhibits the reaction [TGFA protein results in increased expression of GPER1 protein] (PMID 19749156)
- the compound inhibits the reaction [Asbestos, Crocidolite results in increased expression of GREM1 mRNA] (PMID 17975199)
- the compound inhibits the reaction [Resveratrol results in increased phosphorylation of and results in increased activity of GSK3B protein] (PMID 20696143)
- the compound promotes the reaction [Resveratrol results in decreased phosphorylation of and results in decreased activity of GSK3B protein] (PMID 20696143)
- the compound inhibits the reaction [Decitabine results in increased expression of GSTP1 protein] (PMID 19396019)
- the compound inhibits the reaction [Quercetin results in decreased acetylation of H3-4 protein] (PMID 18377872)
- the compound inhibits the reaction [Quercetin results in increased activity of HAT1 protein] (PMID 21165570)
- the compound inhibits the reaction [Hydrogen Peroxide results in increased expression of HBEGF mRNA] (PMID 12676768)
- the compound inhibits the reaction [Sodium Chloride results in increased expression of HBEGF mRNA] (PMID 26800359)
- the compound inhibits the reaction [vanadium pentoxide results in increased expression of HBEGF mRNA] (PMID 11159045, 12676768)
- the compound inhibits the reaction [[Nicotinic Acids results in increased activity of HCAR2 protein] which results in increased phosphorylation of and results in increased activity of MAPK1 protein] (PMID 16674924)
- the compound inhibits the reaction [[Nicotinic Acids results in increased activity of HCAR2 protein] which results in increased phosphorylation of and results in increased activity of MAPK3 protein] (PMID 16674924)
- the compound inhibits the reaction [HGF protein affects the localization of PRKCA protein] (PMID 15613483)
- the compound inhibits the reaction [HGF results in increased expression of MMP9] (PMID 11981761)
- the compound inhibits the reaction [HGF results in increased phosphorylation of MAPK1 protein] (PMID 11981761)
- the compound inhibits the reaction [HGF results in increased phosphorylation of MAPK3 protein] (PMID 11981761)
- the compound inhibits the reaction [cobaltous chloride results in increased activity of HIF1A protein] (PMID 19808899)
- the compound inhibits the reaction [cobaltous chloride results in increased expression of HIF1A protein] (PMID 17015263)
- the compound inhibits the reaction [Deferoxamine results in increased expression of HIF1A protein] (PMID 16527254)
- the compound inhibits the reaction [manganese chloride results in increased expression of and results in increased activity of HIF1A protein] (PMID 20152896)
- the compound inhibits the reaction [Oxygen deficiency results in increased activity of HIF1A protein] (PMID 19808899)
- the compound inhibits the reaction [Tetradecanoylphorbol Acetate results in increased expression of HIF1A protein alternative form] (PMID 14695184)
- the compound inhibits the reaction [Tobacco Smoke Pollution results in increased expression of HIF1A protein] (PMID 21544845)
- [the compound co-treated with SB 203580] inhibits the reaction [Quercetin results in increased activity of HMOX1 protein] (PMID 17433488)
- the compound inhibits the reaction [[3-hydroxy-4-prenyl-5-methoxystilbene-2-carboxylic acid results in increased activity of NFE2L2 protein] which results in increased expression of HMOX1 protein] (PMID 23535287)
- the compound inhibits the reaction [[3-methylquercetin results in increased activity of NFE2L2 protein] which results in increased expression of HMOX1 protein] (PMID 24211276)
- the compound inhibits the reaction [4-hydroxy-2-nonenal results in increased expression of HMOX1 protein] (PMID 23845594)
- the compound inhibits the reaction [Arsenic Trioxide results in increased expression of HMOX1 protein] (PMID 24934751)
- the compound inhibits the reaction [[Buthionine Sulfoximine results in decreased abundance of Glutathione] which results in increased expression of HMOX1 mRNA] (PMID 21971136)
- the compound inhibits the reaction [Cadmium Chloride results in increased expression of HMOX1 protein] (PMID 22659318)
- the compound inhibits the reaction [Cadmium results in increased expression of HMOX1 protein] (PMID 14647439)
- the compound inhibits the reaction [cinnamaldehyde results in increased expression of HMOX1 protein] (PMID 21469739)
- the compound inhibits the reaction [Curcumin results in increased expression of HMOX1 protein] (PMID 18357586)
- the compound inhibits the reaction [Hemin results in increased expression of HMOX1 protein] (PMID 14647439)
- the compound inhibits the reaction [Hydrogen Peroxide results in increased expression of HMOX1 protein] (PMID 21366594)
- the compound inhibits the reaction [Plant Extracts results in increased expression of HMOX1 protein] (PMID 21840424, 30626086)
- the compound inhibits the reaction [plumbagin results in increased expression of HMOX1 protein] (PMID 20028456)
- the compound inhibits the reaction [Potassium Dichromate results in increased expression of HMOX1 mRNA] (PMID 18332044)
- the compound inhibits the reaction [Quercetin promotes the reaction [Ethanol results in increased activity of HMOX1 protein]] (PMID 17433488)
- the compound inhibits the reaction [Quercetin results in increased activity of HMOX1 protein] (PMID 17433488)
- the compound inhibits the reaction [shogaol metabolite results in increased expression of HMOX1 protein] (PMID 25148906)
- the compound inhibits the reaction [shogaol results in increased expression of HMOX1 protein] (PMID 25148906)
- the compound inhibits the reaction [Simvastatin results in increased expression of HMOX1 mRNA] (PMID 20594940)
- the compound inhibits the reaction [Sulindac promotes the reaction [Arsenic Trioxide results in increased expression of HMOX1 protein]] (PMID 18636201)
- the compound promotes the reaction [Metformin results in decreased expression of HMOX1 protein] (PMID 23707609)
- the compound promotes the reaction [SB 203580 inhibits the reaction [Quercetin promotes the reaction [Ethanol results in increased activity of HMOX1 protein]]] (PMID 17433488)
- the compound results in decreased susceptibility to [surfactin peptide results in increased expression of HMOX1 mRNA] (PMID 20833156)
- the compound results in decreased susceptibility to [surfactin peptide results in increased expression of HMOX1 protein] (PMID 20833156)
- SB 203580 promotes the reaction [the compound inhibits the reaction [Quercetin promotes the reaction [Ethanol results in increased activity of HMOX1 protein]]] (PMID 17433488)
- the compound inhibits the reaction [HRAS protein mutant form results in increased expression of MIR146A mRNA] (PMID 30619488)
- the compound inhibits the reaction [sodium arsenite results in increased expression of HSPA4 mRNA] (PMID 11322385)
- the compound inhibits the reaction [IL1B protein results in increased phosphorylation of HSPB1 protein] (PMID 10903806)
- the compound affects the reaction [[arsenite co-treated with tetrandrine] affects the expression of ICAM1 protein] (PMID 31934280)
- the compound inhibits the reaction [arsenite results in increased expression of ICAM1 protein] (PMID 31934280)
- the compound inhibits the reaction [Cannabidiol results in increased expression of ICAM1 mRNA] (PMID 22198381)
- the compound inhibits the reaction [tetrandrine results in increased expression of ICAM1 protein] (PMID 31934280)
- [the compound co-treated with SB 203580] inhibits the reaction [[IL1B protein co-treated with IFNG protein] results in increased chemical synthesis of Nitrites] (PMID 10903806)
- the compound inhibits the reaction [deoxynivalenol inhibits the reaction [[IFNG protein co-treated with TNF protein co-treated with IL1B protein] results in increased expression of NOS2 protein]] (PMID 25766886)
- the compound inhibits the reaction [hexabromocyclododecane results in increased secretion of IFNG protein] (PMID 26302867)
- the compound inhibits the reaction [IFNG protein results in decreased phosphorylation of STAT3 protein] (PMID 16427044)
- the compound inhibits the reaction [[IL1B protein co-treated with IFNG protein] results in increased chemical synthesis of Nitrites] (PMID 10903806)
- the compound promotes the reaction [IFNG protein promotes the reaction [Decitabine results in increased expression of PLA2G2A protein]] (PMID 18953428)
- the compound results in decreased susceptibility to [IL1B protein co-treated with IFNG protein] (PMID 10903806)
- [SB 203580 co-treated with the compound] results in decreased susceptibility to [IL1B protein co-treated with IFNG protein] (PMID 10903806)
- the compound inhibits the reaction [[IGF1 protein co-treated with Estradiol] results in increased phosphorylation of MAPK1 protein] (PMID 17458902)
- the compound inhibits the reaction [[IGF1 protein co-treated with Estradiol] results in increased phosphorylation of MAPK3 protein] (PMID 17458902)
- the compound inhibits the reaction [IGF1 protein promotes the reaction [1-Methyl-4-phenylpyridinium results in increased phosphorylation of MAPK1 protein]] (PMID 20064577)
- the compound inhibits the reaction [IGF1 protein promotes the reaction [1-Methyl-4-phenylpyridinium results in increased phosphorylation of MAPK3 protein]] (PMID 20064577)
- the compound inhibits the reaction [IGF1 protein results in increased activity of MTR protein] (PMID 14745455)
- the compound inhibits the reaction [IGF1 protein results in increased phosphorylation of RPS6KB1 protein] (PMID 15297429)
- the compound inhibits the reaction [IGF1 protein results in increased phosphorylation of RPS6 protein] (PMID 15297429)
- the compound inhibits the reaction [Drugs, Chinese Herbal results in increased secretion of IL10 protein] (PMID 15894585)
- the compound inhibits the reaction [Polysaccharides results in increased secretion of IL10 protein] (PMID 15894585)
- the compound inhibits the reaction [Formaldehyde results in increased expression of IL11 mRNA] (PMID 22138297)
- the compound inhibits the reaction [Formaldehyde results in increased secretion of IL11 protein] (PMID 22138297)
- the compound inhibits the reaction [Drugs, Chinese Herbal results in increased secretion of [IL12A protein binds to IL12B protein]] (PMID 15894585)
- the compound inhibits the reaction [Polysaccharides results in increased secretion of [IL12A protein binds to IL12B protein]] (PMID 15894585)
- the compound promotes the reaction [nickel sulfate results in increased secretion of IL12B protein] (PMID 19101624)
- the compound inhibits the reaction [IL17A protein results in increased expression of IL6 protein] (PMID 12016129)
- the compound inhibits the reaction [IL17A protein results in increased phosphorylation of and results in increased activity of MAPK1 protein] (PMID 12016129)
- the compound inhibits the reaction [IL17A protein results in increased phosphorylation of and results in increased activity of MAPK3 protein] (PMID 12016129)
- the compound inhibits the reaction [IL18 protein results in increased phosphorylation of and results in increased activity of MAPK1 protein] (PMID 19561311)
- the compound inhibits the reaction [IL18 protein results in increased phosphorylation of and results in increased activity of MAPK3 protein] (PMID 19561311)
- the compound inhibits the reaction [Benzo(a)pyrene results in increased expression of IL1A mRNA] (PMID 20464547)
- the compound inhibits the reaction [[IL1A co-treated with PDGFB] results in increased secretion of MMP9 protein] (PMID 15728660)
- the compound inhibits the reaction [Particulate Matter results in increased expression of IL1A mRNA] (PMID 20464547)
- the compound affects the reaction [hexabromocyclododecane results in increased secretion of IL1B protein] (PMID 27297965)
- the compound inhibits the reaction [bufalin results in increased expression of IL1B mRNA] (PMID 10712238)
- the compound inhibits the reaction [hexabromocyclododecane results in increased expression of and results in increased secretion of IL1B protein] (PMID 39285786)
- the compound inhibits the reaction [IL1B protein results in increased activity of MMP12 protein] (PMID 16359550)
- the compound inhibits the reaction [IL1B protein results in increased activity of [RELA protein binds to NFKB1 protein]] (PMID 14581482)
- the compound inhibits the reaction [IL1B protein results in increased chemical synthesis of Nitrites] (PMID 10903806)
- the compound inhibits the reaction [IL1B protein results in increased expression of MMP12 mRNA] (PMID 16359550)
- the compound inhibits the reaction [IL1B protein results in increased expression of NOS2 mRNA] (PMID 14581482)
- the compound inhibits the reaction [IL1B protein results in increased expression of NOS2 protein] (PMID 14581482)
- the compound inhibits the reaction [IL1B protein results in increased expression of PTGS2 mRNA] (PMID 14581482)
- the compound inhibits the reaction [IL1B protein results in increased expression of PTGS2 protein] (PMID 14581482)
- the compound inhibits the reaction [IL1B protein results in increased phosphorylation of and results in increased activity of MAPK1 protein] (PMID 14581482)
- the compound inhibits the reaction [IL1B protein results in increased phosphorylation of and results in increased activity of MAPK3 protein] (PMID 14581482)
- the compound inhibits the reaction [IL1B protein results in increased phosphorylation of MAPK1 protein] (PMID 11854442, 22727857, 27393034)
- the compound inhibits the reaction [IL1B protein results in increased phosphorylation of MAPK3 protein] (PMID 11854442, 22727857, 27393034)
- the compound inhibits the reaction [IL1B protein results in increased secretion of MMP1 protein] (PMID 19765281)
- the compound inhibits the reaction [IL1B protein results in increased secretion of MMP2 protein] (PMID 19765281)
- the compound inhibits the reaction [IL1B protein results in increased secretion of MMP3 protein] (PMID 19765281)
- the compound inhibits the reaction [IL1B protein results in increased secretion of MMP9 protein] (PMID 19765281)
- the compound inhibits the reaction [IL1B protein results in increased secretion of PLA2G2A protein] (PMID 19765281)
- the compound inhibits the reaction [Pentachlorophenol results in increased secretion of IL1B protein] (PMID 27592000)
- the compound inhibits the reaction [tributyltin results in increased expression of and results in increased secretion of IL1B protein] (PMID 29951691)
- the compound inhibits the reaction [Triclosan results in increased expression of IL1B protein] (PMID 38055018)
- [SB 203580 co-treated with the compound] inhibits the reaction [IL1B protein results in increased chemical synthesis of Nitrites] (PMID 10903806)
- the compound inhibits the reaction [IL2 protein results in increased expression of PRF1 protein] (PMID 20082299)
- the compound inhibits the reaction [IL2 protein results in increased phosphorylation of and results in increased activity of MAPK1 protein] (PMID 20082299)
- the compound inhibits the reaction [IL2 protein results in increased phosphorylation of and results in increased activity of MAPK3 protein] (PMID 20082299)
- the compound inhibits the reaction [norcantharidin inhibits the reaction [[Ionomycin co-treated with Tetradecanoylphorbol Acetate] results in increased secretion of IL2 protein]] (PMID 21075198)
- the compound inhibits the reaction [IL24 protein results in increased expression of MMP1 protein] (PMID 25168428)
- the compound inhibits the reaction [Acids results in increased expression of IL6 mRNA] (PMID 19074641)
- the compound inhibits the reaction [Acids results in increased secretion of IL6 protein] (PMID 19074641)
- the compound inhibits the reaction [cadmium acetate results in increased secretion of IL6 protein] (PMID 27427241)
- the compound inhibits the reaction [Capsaicin results in increased expression of IL6 protein] (PMID 21474332)
- the compound inhibits the reaction [cobaltous chloride results in increased secretion of IL6 protein] (PMID 19101624)
- the compound inhibits the reaction [DDT results in increased expression of and results in increased secretion of IL6 protein] (PMID 31542660)
- the compound inhibits the reaction [hexabromocyclododecane results in increased expression of and results in increased secretion of IL6 protein] (PMID 39285786)
- the compound inhibits the reaction [hexabromocyclododecane results in increased expression of IL6 protein] (PMID 26718265)
- the compound inhibits the reaction [IL6 protein results in increased expression of KLK3 mRNA] (PMID 11410519)
- the compound inhibits the reaction [Lipopolysaccharides results in increased expression of IL6 mRNA] (PMID 26862037)
- the compound inhibits the reaction [Lipopolysaccharides results in increased expression of IL6 protein] (PMID 26862037)
- the compound inhibits the reaction [melamine results in increased expression of IL6 mRNA] (PMID 22915474)
- the compound inhibits the reaction [[nickel sulfate co-treated with macrophage stimulatory lipopeptide 2] results in increased secretion of IL6 protein] (PMID 20600219)
- the compound inhibits the reaction [nickel sulfate results in increased secretion of IL6 protein] (PMID 19101624)
- the compound inhibits the reaction [OSM protein results in increased expression of and results in increased secretion of IL6 protein] (PMID 21548952)
- the compound inhibits the reaction [Pentachlorophenol results in increased expression of and results in increased secretion of IL6 protein] (PMID 31542660)
- the compound inhibits the reaction [tetrabromobisphenol A results in increased expression of IL6 protein] (PMID 26718265)
- the compound inhibits the reaction [tributyltin results in increased expression of IL6 mRNA] (PMID 29951691)
- the compound inhibits the reaction [tributyltin results in increased expression of IL6 protein] (PMID 29951691)
- the compound inhibits the reaction [Triclosan results in increased expression of IL6 protein] (PMID 38055018)
- the compound inhibits the reaction [zinc chloride results in increased secretion of IL6 protein] (PMID 27427241)
- [the compound results in decreased activity of [MAPK1 protein co-treated with MAPK3 protein]] results in decreased susceptibility to [lipopolysaccharide, Escherichia coli O111 B4 results in increased secretion of IL6 protein] (PMID 12794122)
- the compound inhibits the reaction [INS protein results in increased phosphorylation of and results in increased activity of MAPK1 protein] (PMID 22162761)
- the compound inhibits the reaction [INS protein results in increased phosphorylation of and results in increased activity of MAPK3 protein] (PMID 22162761)
- the compound inhibits the reaction [Tetradecanoylphorbol Acetate affects the localization of ITGAL protein] (PMID 20883105)
- the compound inhibits the reaction [arsenic disulfide analog results in increased expression of ITGAM mRNA] (PMID 18778786)
- the compound inhibits the reaction [arsenic disulfide analog results in increased expression of ITGAM protein] (PMID 18778786)
- the compound inhibits the reaction [Arsenic Trioxide results in increased expression of ITGAM protein] (PMID 25758096)
- the compound inhibits the reaction [Dasatinib results in increased expression of ITGAM protein] (PMID 23825585)
- the compound inhibits the reaction [Gefitinib promotes the reaction [Arsenic Trioxide results in increased expression of ITGAM protein]] (PMID 20226526)
- the compound inhibits the reaction [[Sirolimus co-treated with Arsenic Trioxide] results in increased expression of ITGAM protein] (PMID 25758096)
- the compound inhibits the reaction [Tretinoin results in increased expression of ITGAM protein] (PMID 16617325)
- the compound inhibits the reaction [Tetradecanoylphorbol Acetate affects the localization of ITGB2 protein] (PMID 20883105)
- the compound inhibits the reaction [tributyltin affects the localization of ITGB2 protein] (PMID 20883105)
- the compound inhibits the reaction [ITGB3 protein results in increased susceptibility to Carmustine] (PMID 21332719)
- [the compound co-treated with 4-(4-fluorophenyl)-2-(4-hydroxyphenyl)-5-(4-pyridyl)imidazole co-treated with pyrazolanthrone] inhibits the reaction [lipopolysaccharide, Escherichia coli O111 B4 affects the localization of JUN protein] (PMID 22020770)
- the compound inhibits the reaction [2-(1'H-indole-3'-carbonyl)thiazole-4-carboxylic acid methyl ester results in increased phosphorylation of JUN protein] (PMID 24469321)
- the compound inhibits the reaction [Arsenic Trioxide results in increased phosphorylation of JUN protein] (PMID 24934751)
- the compound inhibits the reaction [Estradiol results in increased phosphorylation of JUN protein] (PMID 15930183)
- the compound inhibits the reaction [Glucose results in increased phosphorylation of JUN protein] (PMID 19132243)
- the compound inhibits the reaction [Quercetin affects the localization of JUN protein] (PMID 21165570)
- the compound inhibits the reaction [Quercetin results in increased phosphorylation of JUN protein] (PMID 14688022)
- the compound inhibits the reaction [Resveratrol results in increased expression of JUN mRNA] (PMID 11889192)
- the compound inhibits the reaction [Tetrachlorodibenzodioxin results in increased phosphorylation of JUN protein] (PMID 24469321)
- the compound inhibits the reaction [Tetradecanoylphorbol Acetate results in increased expression of and results in increased activity of JUN protein] (PMID 18628248)
- the compound inhibits the reaction [Tetradecanoylphorbol Acetate results in increased expression of JUN protein] (PMID 25656647)
- the compound inhibits the reaction [Tetradecanoylphorbol Acetate results in increased expression of JUNB] (PMID 15666830)
- the compound inhibits the reaction [Plant Extracts results in increased expression of KLF5 protein] (PMID 21297082)
- the compound inhibits the reaction [Dihydrotestosterone results in increased expression of KLK3 mRNA] (PMID 17131305)
- the compound inhibits the reaction [Estradiol results in increased expression of KLK3 mRNA] (PMID 17131305)
- the compound results in decreased expression of and results in decreased secretion of KLK3 protein (PMID 16472761)
- the compound inhibits the reaction [KNG1 protein results in increased phosphorylation of and results in increased activity of MAPK1 protein] (PMID 16674924)
- the compound inhibits the reaction [[KNG1 protein results in increased phosphorylation of and results in increased activity of MAPK1 protein] which results in increased abundance of Arachidonic Acids] (PMID 16674924)
- the compound inhibits the reaction [KNG1 protein results in increased phosphorylation of and results in increased activity of MAPK3 protein] (PMID 16674924)
- the compound inhibits the reaction [[KNG1 protein results in increased phosphorylation of and results in increased activity of MAPK3 protein] which results in increased abundance of Arachidonic Acids] (PMID 16674924)
- the compound promotes the reaction [Calcium results in increased expression of KRT1 mRNA] (PMID 21524694)
- the compound promotes the reaction [Calcium results in increased expression of KRT1 protein] (PMID 21524694)
- the compound promotes the reaction [Mustard Gas results in increased expression of KRT1 mRNA] (PMID 21524694)
- the compound promotes the reaction [Mustard Gas results in increased expression of KRT1 protein] (PMID 21524694)
- the compound inhibits the reaction [Tretinoin results in increased expression of LCP2 protein] (PMID 16439309)
- the compound inhibits the reaction [DDT results in increased expression of LDHA mRNA] (PMID 31724279)
- the compound inhibits the reaction [Quercetin results in increased expression of LDLR mRNA] (PMID 22388943)
- the compound inhibits the reaction [Quercetin results in increased expression of LDLR protein] (PMID 22388943)
- the compound inhibits the reaction [LEP protein inhibits the reaction [8-Bromo Cyclic Adenosine Monophosphate results in increased expression of STAR protein]] (PMID 19849856)
- the compound inhibits the reaction [Vitamin K 3 results in increased expression of LEP mRNA] (PMID 16996477)
- the compound promotes the reaction [Calcium results in increased expression of LORICRIN mRNA] (PMID 21524694)
- the compound promotes the reaction [Calcium results in increased expression of LORICRIN protein] (PMID 21524694)
- the compound promotes the reaction [Mustard Gas results in increased expression of LORICRIN mRNA] (PMID 21524694)

Compound: 2-(2-amino-3-methoxyphenyl)-4H-1-benzopyran-4-one (MeSH C093973)
